Automatic matches of the figure's words to Homo sapiens gene names (unchecked): ING3, RAN, CDC42, RHOA

Caption: (A) The meiotic spindle is initially symmetrical and located in the centre of the oocyte. (B) The chromosomes emit a RAN‐GTP gradient and induce CDC42 signalling to form the polarized cortex (light pink). CDC42 signalling from the polarized cortex induces tyrosinylation of α‐microtubulin (light green microtubules) on the side of the spindle closest to the cortex. Microtubules emanating from the spindle pole towards the centre of the oocyte remain predominantly detyrosylated (dark blue microtubules). (C) Asymmetric positioning of the meiotic spindle is accompanied by a series of polarization events that culminate in the formation of the spindle actin cap. cdc42 can regulate its formation via the N‐WASP–Arp2/3 signalling pathway. (D) The active region of CDC42 defines the inner boundary of the RhoA loop and is propelled by actin filaments generated by the N‐WASP–Arp2/3 pathway to provide the necessary polar body efflux. At this point, the oocyte divides into two daughter cells: the secondary oocyte (after the first meiosis) or oocyte (after the second meiosis) and the polar body. During meiosis, multiple genes such as ING3, Epsin2, Ptdlns(3,4,5)p3, ITSN2 and others are involved in coregulation
Paper: Advances in the study of CDC42 in the female reproductive system. Qiaojuan Mei, et al. J Cell Mol Med. 2022 Jan;26(1):16-24. PMC8742232, F3
Pathway figure: Advances in the study of CDC42 in the female reproductive system
